One subsystem of OptFlux repository model AraGEM, a genome-scale metabolic model of Arabidopsis thaliana: 1 reaction.

- L-Tryptophanyl-tRNA(Trp)_c [cytosol] → L-Tryptophan_biomass [biomass] + tRNA(Trp)_c [cytosol]. Bc24, no gene assigned.

Subsystem: Tryptophan drain